Reaction: (4-methoxyindol-3-ylmethyl)isothiocyanate + sulfate = 4-methoxy-3-indolylmethyl glucosinolate aglycone
Mass and charge balanced.
Compounds:
- (4-methoxyindol-3-ylmethyl)isothiocyanate (MNXM10211; chebi:136938), C11H10N2OS, charge 0, SMILES COC1=CC=CC2=C1C(CN=C=S)=CN2
- sulfate (MNXM58; chebi:16189), O4S, charge -2, SMILES O=S(=O)([O-])[O-]
- 4-methoxy-3-indolylmethyl glucosinolate aglycone (MNXM1363461; seedM:cpd26652), C11H10N2O5S2, charge -2, SMILES COC1=CC=CC2=C1C(CC(=S)[N-]OS(=O)(=O)[O-])=CN2

The same reaction in each source database:
- ModelSEED: 4-methoxy-3-indolylmethyl glucosinolate aglycone = Sulfate + 4-methoxy-3-indolylmethylisothiocyanate

Names: RXNQT-4360.c

Source identifiers: ModelSEED rxn27084
MetaNetX MNXR197233
